MNXR195335: valine--tRNA ligase

Reaction: tRNA(Val) + L-valine = L-Valyl-tRNA(Val) + H2O
Mass and charge balanced.
EC numbers: 6.1.1.9 (valine--tRNA ligase)

The same reaction in each source database:
- SABIO-RK 15983: H2O + L-Valyl-tRNA(Val) = L-Valine + tRNA(Val)
